Increase, Phenotypic enzyme activity leads to Increase, cell proliferation (hepatocytes)
Key event relationship 1230, AOP-Wiki
Upstream event: Increase, Phenotypic enzyme activity
Downstream event: Increase, cell proliferation (hepatocytes)

Part of:
- PPARα activation leading to hepatocellular adenomas and carcinomas in rodents (AOP 37)

Description:
Growth factors and other cytokines secreted from Kupffer cells following PPARα activation include tumor necrosis factor α (TNFα), interleukin-1α (IL-1α), and interleukin-1β (IL-1β). Although TNFα levels increase following PPARα activation, proliferation was observed in wild type, TNFα-null, and TNFα receptor-null mice, suggesting that multiple cytokines stimulate cell proliferation (Maeda et al. 2005). PPARα activation reduces the level of miRNA let-7c in liver. In turn, let-7c normally down-regulates c-Myc expression and thus, PPARα activation increases c-Myc expression that increase cell proliferation (Shah et al. 2007). PPARα activation increases levels of other cell cycle proteins including Cdk-1, Cdk-4, Cyclin D1 and Pcna (Currie et al. 2005; Woods et al. 2007).

Biological plausibility:
Whilst knowledge of the molecular pathways underlying cell proliferation remains incomplete, the consistent observation of increases in both cell proliferation, liver weight and cytokine levels are consistent with biological knowledge.

Empirical evidence:
Alteration of genes/proteins involved in cell growth by PPARα activators was not observed in PPARα-null mice

Uncertainties and inconsistencies:
The precise mechanism for activation of growth control genes is not known.

Quantitative understanding:
Cell proliferation measured by BrdU labeling index was plotted against the enzyme response of the three PPARα activators. The enzyme measured was acyl CoA oxidase, a lipid-metabolizing enzyme and was considered a surrogate for the cytokines and other growth-related cytokines stimulated by PPARα activation. These data were well fit by a Michaelis-Menten equation, suggesting that receptor mechanisms are likely involved in the growth response.
The
The maximal proliferation level was 30.88% and the half-maximal enzyme response was 3.37.

Response-response relationship:
Levels of cytokines and other cellular proteins involved in cell cycle control are increased concomitant with increased enzyme activity and stimulate cell proliferation.

Time scale:
Both responses considered above occured 1 week after commencing PPARα activation.

Taxonomic applicability:
The domain of applicability is the same as for AOP 37.